Midecamycin acetate (JP19)
KEGG drug D01636
Also called: Miocamycin; Miocamycin (TN)

[Properties]
* Formula: C45H71NO17
* Exact mass: 897.4722
* Mol weight: 898.04

[Efficacy]
* Antibacterial, Protein biosynthesis inhibitor

[Targets]
* 50S ribosomal subunit

[Pathways of the targets]
* Ribosome (ko03010)

[Interactions]
* CYP inhibition: CYP3A4

[Class]
* Antibacterial
* DG01551  Macrolide antibiotic
* DG01876  16-Membered ring macrolide antibiotic
* Metabolizing enzyme inhibitor
* DG02852  CYP3A/CYP3A4 inhibitor
* DG01522  CYP3A4 inhibitor

[Classification]
* Anatomical Therapeutic Chemical (ATC) classification > J ANTIINFECTIVES FOR SYSTEMIC USE > J01 ANTIBACTERIALS FOR SYSTEMIC USE > J01F MACROLIDES, LINCOSAMIDES AND STREPTOGRAMINS > J01FA Macrolides > J01FA11 Miocamycin
* Drug groups > Antibacterial > DG01551  Macrolide antibiotic > DG01876  16-Membered ring macrolide antibiotic > DG01903  Midecamycin
* Drug groups > Metabolizing enzyme inhibitor > DG02852  CYP3A/CYP3A4 inhibitor > DG01522  CYP3A4 inhibitor > DG01903  Midecamycin
* Antimicrobials > Antibacterials > Protein biosynthesis inhibitor > Macrolide
* Drugs listed in the Japanese Pharmacopoeia > Chemicals
* Drug metabolizing enzymes and transporters [br08309.html] > Drug metabolizing enzymes

[Comment]
* ATC code: J01FA11
* Chemical structure group: DG01903

[Cross-references]
* CAS: 55881-07-7
* PubChem: 7848699
* ChEBI: 31846
* LigandBox: D01636
* J-GLOBAL: J134.048D
